Organism: Homo sapiens

Regulation collected from pathway and interaction resources:
1. Signalling regulators without a cited paper, each acts on [this gene product]: PRKACA [PhosphoSite, iPTMnet]
2. AR (Androgen receptor) regulates transcription of [this gene product] [HTRIdb; PMID 20610535]
3. FOXP3 (Forkhead box protein P3) regulates transcription of [this gene product] [HTRIdb; PMID 20554955]
4. Phosphorylation at Thr34 by PRKACA [PhosphoSite]
5. Phosphorylation at Thr41 by PRKACA [PhosphoSite]

Intercellular roles and location: intracellular

Target: PPP1R1C
Identifier: Q8WVI7
Protein name: Protein phosphatase 1 regulatory subunit 1C